microRNA: hsa-miR-6857-3p
Species: Mus musculus
Database: miRTarBase
Content: experimentally tested microRNA to target interactions; genes are those of the organism named

Weak evidence from HITS-CLIP聽, PMID 24038734 (3):
- Cd59a (CD59a antigen)
- Zfp106 (zinc finger protein 106)
- Fem1a (fem 1 homolog a)
